SBML model, repository KevinJChen/cellcollective: Differentiation of T lymphocytes (part 1 of 2)

Publication: PMID 23743337

There is a vast amount of molecular information regarding the differentiation of T lymphocytes, in particular regarding in vitro experimental treatments that modify their differentiation process. This publicly available information was used to infer the regulatory network that controls the differentiation of T lymphocytes into CD4+ and CD8+ cells. Hereby we present a network that consists of 50 nodes and 97 regulatory interactions, representing the main signaling circuits established among molecules and molecular complexes regulating the differentiation of T cells. The network was converted into a continuous dynamical system in the form of a set of coupled ordinary differential equations, and its dynamical behavior was studied. With the aid of numerical methods, nine fixed point attractors were found for the dynamical system. These attractors correspond to the activation patterns observed experimentally for the following cell types: CD4?CD8?, CD4+CD8+, CD4+ naive, Th1, Th2, Th17, Treg, CD8+ naive, and CTL. Furthermore, the model is able to describe the differentiation process from the precursor CD4?CD8? to any of the effector types due to a specific series of extracellular signals.

Compartments: extracellular; cytosol

Species
- TCR: symbol S_3; in extracellular; fixed
- IL7: symbol S_5; in extracellular; fixed
- IFNB: symbol S_7; in extracellular; fixed
- IL27: symbol S_21; in extracellular; fixed
- IL18: symbol S_26; in extracellular; fixed
- IL23: symbol S_29; in extracellular; fixed
- Dll1: symbol S_39; in extracellular; fixed
- IL2: symbol S_40; in extracellular; fixed
- IL12: symbol S_48; in extracellular; fixed
- IL10R: symbol S_1; in cytosol; initial 0; levels 0-1. Interleukin 10 receptor, alpha [Homo sapiens
- Runx3: symbol S_2; in cytosol; initial 0; levels 0-1. Runt-related transcription factor 3 [Homo sapiens(human)]
- IL6R: symbol S_4; in cytosol; initial 0; levels 0-1. Interleukin 6 receptor [Homo sapiens(human)]
- IL7R: symbol S_6; in cytosol; initial 0; levels 0-1. Interleukin 7 receptor [Homo sapiens(human)]
- Gzmb: symbol S_8; in cytosol; initial 0; levels 0-1. Granzyme B (granzyme 2, cytotoxic T-lymphocyte-associated serine esterase 1) [Homo sapiens (human)]
- JAK1: symbol S_9; in cytosol; initial 0; levels 0-1. Janus kinase 1
- GATA3: symbol S_10; in cytosol; initial 0; levels 0-1. GATA binding protein 3 [Homo sapiens(human)] UniProt Accession ID: P23771
- JAK3: symbol S_11; in cytosol; initial 0; levels 0-1. Janus kinase 3 [Homo sapiens (human)]
- STAT1: symbol S_12; in cytosol; initial 0; levels 0-1. Signal transducer and activator of transcription 1 Uniport ID: P42224 Gene Name: STAT1
- Eomes: symbol S_13; in cytosol; initial 0; levels 0-1. Eomesodermin [Homo sapiens (human)]
- CD4: symbol S_14; in cytosol; initial 0; levels 0-1. T-cell surface glycoprotein CD4 UniProt ID: P01730
- STAT6: symbol S_15; in cytosol; initial 0; levels 0-1. Signal transducer and activator of transcription 6, interleukin-4 induced [Homo sapiens(human)]
- ThPOK: symbol S_16; in cytosol; initial 0; levels 0-1. Zinc finger and BTB domain containing 7B [Homo sapiens(human)]
- IL10: symbol S_17; in cytosol; initial 0; levels 0-1. Interleukin 10 [Homo sapiens (human)]
- Notch1: symbol S_18; in cytosol; initial 0; levels 0-1. Notch 1 [Homo sapiens(human)]
- STAT5: symbol S_19; in cytosol; initial 0; levels 0-1. Signal transducer and activator of transcription 5 Gene Name: STAT5 Gene ID: 100135887 The term "stat5" is typically inclusive of the two
- IL18R: symbol S_20; in cytosol; initial 0; levels 0-1. Interleukin 18receptor 1 [Homo sapiens (human)]
- TGFB: symbol S_22; in cytosol; initial 0; levels 0-1. Transforming growth factor, beta 1 [Homo sapiens (human)]
- IFNgR: symbol S_23; in cytosol; initial 0; levels 0-1. interferon gamma receptor 1 [Homo sapiens
- SMAD2: symbol S_24; in cytosol; initial 0; levels 0-1. SMAD family member 2 [Homo sapiens (human)]
- Foxp3: symbol S_25; in cytosol; initial 0; levels 0-1. Forkhead box P3 [Homo sapiens (human)]
- IFNg: symbol S_27; in cytosol; initial 0; levels 0-1. Interferon, gamma [Homo sapiens(human)] UniProt Accession ID: P01579 Gene
- NFAT: symbol S_28; in cytosol; initial 0; levels 0-1. nuclear factor of activated T-cells, cytoplasmic, calcineurin-dependent (NFAT homolog)
- SOCS: symbol S_30; in cytosol; initial 0; levels 0-1. Cytokine inducible SH2-containing protein [Homo sapiens (human)]
- IL17: symbol S_31; in cytosol; initial 0; levels 0-1. Interleukin 17A [Homo sapiens(human)]
- CD8: symbol S_32; in cytosol; initial 0; levels 0-1. CD8a molecule [Homo sapiens (human)]
- TGFBR: symbol S_33; in cytosol; initial 0; levels 0-1. Transforming growth factor, beta receptor 1 [Homo sapiens (human)]